Organism: Anaplasma marginale (strain Florida)

Sub-pathway: protein N(6)-(lipoyl)lysine from octanoyl-[acyl-carrier-protein]
Step 1 of 2: Octanoyltransferase, gene lipB (AMF_722), UniProt B9KJ95, EC 2.3.1.181
  octanoyl-[ACP] + L-lysyl-[protein] = N(6)-octanoyl-L-lysyl-[protein] + holo-[ACP] + H(+) [RHEA:17665]
  Location: Cytoplasm
  Function: Catalyzes the transfer of endogenously produced octanoic acid from octanoyl-acyl-carrier-protein onto the lipoyl domains of lipoate-dependent enzymes. Lipoyl-ACP can also act as a substrate although octanoyl-ACP is likely to be the physiological substrate.
  Evidence for the pathway: by sequence model

Pathway: protein lipoylation via endogenous pathway (protein modification) in Anaplasma marginale (strain Florida).
